MNXR118126: reaction in the MetaNetX namespace

Reaction: a reduced flavin + O2 + Lup-20(29)-en-28-al, 3beta-hydroxy- = an oxidized flavin + betulinic acid + H2O
Not balanced or not checked.
Compounds:
- a reduced flavin (MNXM728238; chebi:62787), C12H11N4O2*, charge 0, SMILES [*]N1C2=CC(C)=C(C)C=C2NC2=C1NC(=O)NC2=O
- O2 (MNXM735438; chebi:15379), O2, charge 0, SMILES O=O
- Lup-20(29)-en-28-al, 3beta-hydroxy- (MNXM97456; chebi:177424), C30H48O2, charge 0, SMILES C=C(C)[C@@H]1CC[C@]2(C=O)CC[C@]3(C)[C@H](CC[C@@H]4[C@@]5(C)CC[C@H](O)C(C)(C)[C@@H]5CC[C@]43C)[C@@H]12
- an oxidized flavin (MNXM729100; chebi:60531), C12H8N4O2*, charge -1, SMILES [*]N1C2=CC(C)=C(C)C=C2N=C2C(=O)[N-]C(=O)N=C21
- betulinic acid (MNXM94519; chebi:3087), C30H48O3, charge 0, SMILES C=C(C)[C@@H]1CC[C@]2(C(=O)O)CC[C@]3(C)[C@H](CC[C@@H]4[C@@]5(C)CC[C@H](O)C(C)(C)[C@@H]5CC[C@]43C)[C@@H]12
- H2O (WATER; mnx:WATER), H2O, charge 0, SMILES [H]O[H]

The same reaction in each source database:
- MetaCyc RXN-13499: betulinic aldehyde + a reduced [NADPH-hemoprotein reductase] + dioxygen => betulinate + an oxidized [NADPH-hemoprotein reductase] + H2O + H+
